D-glucose 6-phosphate = D-mannose 6-phosphate
Rhea reaction RHEA:85575

Participants:
- D-glucose 6-phosphate [D-glucopyranose 6-phosphate(2−)]: CHEBI:61548; formula C6H11O9P, charge -2; SMILES O=P([O-])([O-])OC[C@H]1OC(O)[C@H](O)[C@@H](O)[C@@H]1O
- D-mannose 6-phosphate [D-mannopyranose 6-phosphate(2−)]: CHEBI:58735; formula C6H11O9P, charge -2; SMILES O=P([O-])([O-])OC[C@H]1OC(O)[C@@H](O)[C@@H](O)[C@@H]1O
Reaction SMILES (left to right): O=P([O-])([O-])OC[C@H]1OC(O)[C@H](O)[C@@H](O)[C@@H]1O>>O=P([O-])([O-])OC[C@H]1OC(O)[C@@H](O)[C@@H](O)[C@@H]1O
Status: approved, chemically balanced.

Enzymes curated in Swiss-Prot (19 proteins, 19 organisms):
- Oryctolagus cuniculus (Rabbit): GPI, Glucose-6-phosphate isomerase (Q9N1E2; physiological direction left-to-right; experimental; PMID:8381960)
- Agaricus bisporus (White button mushroom): gpi1, Glucose-6-phosphate isomerase (Q711G1; physiological direction left-to-right and right-to-left; by similarity)
- Aspergillus oryzae (strain ATCC 42149 / RIB 40) (Yellow koji mold): pgiA, Glucose-6-phosphate isomerase (Q9HGZ2; physiological direction left-to-right and right-to-left; by similarity)
- Bos taurus (Bovine): GPI, Glucose-6-phosphate isomerase (Q3ZBD7; physiological direction left-to-right and right-to-left; by similarity)
- Candida albicans (strain SC5314 / ATCC MYA-2876) (Yeast): PGI1, Glucose-6-phosphate isomerase (P83780; physiological direction left-to-right and right-to-left; by similarity)
- Candida glabrata (strain ATCC 2001 / BCRC 20586 / JCM 3761 / NBRC 0622 / NRRL Y-65 / CBS 138) (Yeast) (Nakaseomyces glabratus): PGI1, Glucose-6-phosphate isomerase (Q6FRW1; physiological direction left-to-right and right-to-left; by similarity)
- Cricetulus griseus (Chinese hamster) (Cricetulus barabensis griseus): GPI, Glucose-6-phosphate isomerase (P50309; physiological direction left-to-right and right-to-left; by similarity)
- Encephalitozoon cuniculi (strain GB-M1) (Microsporidian parasite): ECU05_0650, Glucose-6-phosphate isomerase (Q8SRY1; physiological direction left-to-right and right-to-left; by similarity)
- Eremothecium gossypii (strain ATCC 10895 / CBS 109.51 / FGSC 9923 / NRRL Y-1056) (Yeast) (Ashbya gossypii): PGI1, Glucose-6-phosphate isomerase (Q758L0; physiological direction left-to-right and right-to-left; by similarity)
- Homo sapiens (Human): GPI, Glucose-6-phosphate isomerase (P06744; physiological direction left-to-right and right-to-left; by similarity)
- Kluyveromyces lactis (strain ATCC 8585 / CBS 2359 / DSM 70799 / NBRC 1267 / NRRL Y-1140 / WM37) (Yeast) (Candida sphaerica): RAG2, Glucose-6-phosphate isomerase (P12341; physiological direction left-to-right and right-to-left; by similarity)
- Macaca fascicularis (Crab-eating macaque) (Cynomolgus monkey): GPI, Glucose-6-phosphate isomerase (Q4R591; physiological direction left-to-right and right-to-left; by similarity)
- Mus musculus (Mouse): Gpi, Glucose-6-phosphate isomerase (P06745; physiological direction left-to-right and right-to-left; by similarity)
- Neurospora crassa (strain ATCC 24698 / 74-OR23-1A / CBS 708.71 / DSM 1257 / FGSC 987): pgi-1, Glucose-6-phosphate isomerase (Q7S986; physiological direction left-to-right and right-to-left; by similarity)
- Pongo abelii (Sumatran orangutan) (Pongo pygmaeus abelii): GPI, Glucose-6-phosphate isomerase (Q5R4E3; physiological direction left-to-right and right-to-left; by similarity)
- Rattus norvegicus (Rat): Gpi, Glucose-6-phosphate isomerase (Q6P6V0; physiological direction left-to-right and right-to-left; by similarity)
- Saccharomyces cerevisiae (strain ATCC 204508 / S288c) (Baker's yeast): PGI1, Glucose-6-phosphate isomerase (P12709; physiological direction left-to-right and right-to-left; by similarity)
- Schizosaccharomyces pombe (strain 972 / ATCC 24843) (Fission yeast): pgi1, Glucose-6-phosphate isomerase (P78917; physiological direction left-to-right and right-to-left; by similarity)
- Sus scrofa (Pig): GPI, Glucose-6-phosphate isomerase (P08059; physiological direction left-to-right and right-to-left; by similarity)

Literature: PMID:8381960
